A KEGG ortholog group

[Pathways]
  Cell cycle (map04110)

[Diseases]
  Primary microcephaly (H00269)

[Functional classification]
  KEGG Orthology (KO) > Brite Hierarchies > Protein families: metabolism > Protein phosphatases and associated proteins
  KEGG Orthology (KO) > Brite Hierarchies > Protein families: genetic information processing > Chromosome and associated proteins
  Protein phosphatases and associated proteins > Protein serine/threonine phosphatases > Phosphoprotein phosphatases (PPPs) > Protein phosphatase-1 > PP1-interacting proteins (PIPs)
  Chromosome and associated proteins > Eukaryotic type > Centromeric chromatin formation proteins > Kinetochore proteins > KMN network proteins

The ortholog described above: protein CASC5
KEGG ortholog K11542
Symbol: CASC5, KNL1

[Genes in model organisms]
  Homo sapiens (human): KNL1
  Mus musculus (house mouse): Knl1
  Rattus norvegicus (rat): Knl1
  Danio rerio (zebrafish): knl1

[References]
  Obuse C et al. A conserved Mis12 centromere complex is linked to heterochromatic HP1 and outer kinetochore protein Zwint-1. Nat Cell Biol 6:1135-41 (2004) doi:10.1038/ncb1187
  Cheeseman IM et al. KNL1 and the CENP-H/I/K complex coordinately direct kinetochore assembly in vertebrates. Mol Biol Cell 19:587-94 (2008) doi:10.1091/mbc.E07-10-1051
